MNXR110640: salicylate,NADH:oxygen oxidoreductase (1-hydroxylating,decarboxylating)

Reaction: 3-methylcatechol + CO2 + NAD(+) + H2O = NADH + H(+) + 3-methylsalicylic acid + O2
Mass and charge balanced.
Compounds:
- 3-methylcatechol (MNXM1064; chebi:18404), C7H8O2, charge 0, SMILES CC1=CC=CC(O)=C1O
- CO2 (MNXM13; chebi:16526), CO2, charge 0, SMILES O=C=O
- NAD(+) (MNXM8; chebi:57540), C21H26N7O14P2, charge -1, SMILES NC(=O)C1=CC=C[N+]([C@@H]2O[C@H](COP(=O)([O-])OP(=O)([O-])OC[C@H]3O[C@@H](N4C=NC5=C4N=CN=C5N)[C@H](O)[C@@H]3O)[C@@H](O)[C@H]2O)=C1
- H2O (WATER; mnx:WATER), H2O, charge 0, SMILES [H]O[H]
- NADH (MNXM10; chebi:57945), C21H27N7O14P2, charge -2, SMILES NC(=O)C1=CN([C@@H]2O[C@H](COP(=O)([O-])OP(=O)([O-])OC[C@H]3O[C@@H](N4C=NC5=C4N=CN=C5N)[C@H](O)[C@@H]3O)[C@@H](O)[C@H]2O)C=CC1
- H(+) (MNXM1; mnx:PROTON), H, charge 1, SMILES [H+]
- 3-methylsalicylic acid (MNXM6828; chebi:20141), C8H8O3, charge 0, SMILES CC1=CC=CC(C(=O)O)=C1O
- O2 (MNXM735438; chebi:15379), O2, charge 0, SMILES O=O
EC numbers: 1.14.13.1 (salicylate 1-monooxygenase)

The same reaction in each source database:
- KEGG R06915 (salicylate,NADH:oxygen oxidoreductase (1-hydroxylating,decarboxylating)): 3-Methylsalicylate + Oxygen + NADH + H+ <=> 2,3-Dihydroxytoluene + NAD+ + CO2 + H2O
- ModelSEED rxn04724 (salicylate,NADH:oxygen oxidoreductase (1-hydroxylating,decarboxylating); (1-hydroxylating,decarboxylating); R06915; salicylate,NADH:oxygen oxidoreductase): NADH + O2 + 2 H+ + 3-Methylsalicylate = H2O + NAD + CO2 + 3-Methylcatechol
